S-ethyl glutathione
Homo sapiens, Comparative Toxicogenomics Database, MeSH C042431

S-ethyl glutathione results in increased phosphorylation of protein:
- GSK3B (PMID 25246272)

S-ethyl glutathione results in increased expression of protein:
- IL2 (PMID 7632946)

Interactions in context:
- S-ethyl glutathione inhibits the reaction [2,3,5-trichloro-6-phenyl-(1,4)benzoquinone results in increased phosphorylation of CAV1 protein] (PMID 35349355)
- S-ethyl glutathione inhibits the reaction [shogaol promotes the reaction [TNFSF10 protein results in decreased expression of CFLAR protein modified form]] (PMID 25619640)
- S-ethyl glutathione inhibits the reaction [[CYP2E1 protein co-treated with Paraquat] results in increased expression of KLF6 protein] (PMID 22486562)
- S-ethyl glutathione inhibits the reaction [[CYP2E1 protein co-treated with Vitamin K 3] results in increased expression of KLF6 protein] (PMID 22486562)
- S-ethyl glutathione inhibits the reaction [CYP2E1 protein results in increased susceptibility to Styrene] (PMID 16872732)
- S-ethyl glutathione inhibits the reaction [Benzo(a)pyrene results in decreased expression of ESR1 protein] (PMID 26149760)
- S-ethyl glutathione inhibits the reaction [Fenretinide results in increased phosphorylation of GSK3B protein] (PMID 25246272)
- S-ethyl glutathione inhibits the reaction [Fenretinide results in increased expression of HMOX1 protein] (PMID 25246272)
- S-ethyl glutathione inhibits the reaction [bromopyruvate results in increased phosphorylation of MAPK1 protein] (PMID 24307199)
- S-ethyl glutathione inhibits the reaction [bromopyruvate results in increased phosphorylation of MAPK3 protein] (PMID 24307199)
- S-ethyl glutathione inhibits the reaction [Benzo(a)pyrene results in decreased expression of NR2E3 protein] (PMID 26149760)
- S-ethyl glutathione inhibits the reaction [Fenretinide results in increased cleavage of PARP1 protein] (PMID 25246272)
- S-ethyl glutathione inhibits the reaction [shogaol promotes the reaction [TNFSF10 protein results in increased cleavage of PARP1 protein]] (PMID 25619640)
- S-ethyl glutathione inhibits the reaction [wedelolactone results in increased cleavage of PARP1 protein] (PMID 22733624)
- S-ethyl glutathione inhibits the reaction [Camptothecin results in increased expression of TP53 protein modified form] (PMID 17555331)
- S-ethyl glutathione inhibits the reaction [tert-Butylhydroperoxide results in increased expression of TP53 protein modified form] (PMID 17555331)

Effects on cell and tissue processes:
- S-ethyl glutathione inhibits the reaction [bromopyruvate results in increased activation of protein kinase B activity], in HL-60 Cells (PMID 24307199)
- S-ethyl glutathione affects the reaction [MYC protein affects apoptotic process], in Cell Line, Tumor, Skin (PMID 12226097)
- S-ethyl glutathione inhibits the reaction [[shogaol co-treated with TNFSF10 protein] results in increased apoptotic process], in Kidney, Cell Line, Tumor (PMID 25619640)
- S-ethyl glutathione inhibits the reaction [alpha-pyrrolidinononanophenone results in increased cell death], in Neurons, Cell Line, Tumor (PMID 28578026)
- S-ethyl glutathione inhibits the reaction [wedelolactone results in increased cell death], in Breast, Cell Line, Tumor (PMID 22733624)
- S-ethyl glutathione inhibits the reaction [4-hydroxy-2-nonenal results in decreased cell growth], in Neurons, Cell Line, Tumor (PMID 29108775)
- S-ethyl glutathione inhibits the reaction [bromopyruvate results in increased positive regulation of apoptotic process], in HL-60 Cells (PMID 24307199)
- S-ethyl glutathione inhibits the reaction [bromopyruvate results in increased positive regulation of necrotic cell death], in HL-60 Cells (PMID 24307199)
- S-ethyl glutathione inhibits the reaction [bromopyruvate results in increased positive regulation of p38MAPK cascade], in HL-60 Cells (PMID 24307199)
- S-ethyl glutathione inhibits the reaction [Fenretinide results in increased positive regulation of reactive oxygen species biosynthetic process], in Retina, Cell Line, Tumor (PMID 25246272)
- S-ethyl glutathione inhibits the reaction [shogaol results in increased proteasomal protein catabolic process], in Kidney, Cell Line, Tumor (PMID 25619640)
- S-ethyl glutathione inhibits the reaction [shogaol affects regulation of mitochondrial membrane potential], in Kidney, Cell Line, Tumor (PMID 25619640)
- S-ethyl glutathione inhibits the reaction [Vehicle Emissions results in increased viral process], in Lung, Epithelial Cells, Cell Line, Tumor (PMID 15772371)
